EC 3.4.14.9: tripeptidyl-peptidase I (BRENDA) (part 2 of 3)
Reaction: Release of an N-terminal tripeptide from a polypeptide, but also has endopeptidase activity.
Cloning in Homo sapiens: expression in Chinese hamster ovary cells under the control of the cytomegalovirus promoter [Golabek 2003]; C-terminal hexahistidine-tagged human CLN2p/tripeptidyl-peptidase I produced from insect cells transfected with a baculovirus vector [Lin 2001]; expression of wild-type and mutant enzymes (E272A, D276A, D327A, D360A and S475L) in CHO cells [Walus 2005]; expression of mutant enzymes in HEK cells and CHO cells [Steinfeld 2004]; expression in silkworm pupae [Oyama 2005]; expressed in Mus musculus brain [Cabrera-Salazar 2007]; expressed in Rattus norvegicus brain [Sondhi 2007]; expressed in Chinese hamster ovary cells [Chang 2008]; TPP I prosegment is expressed in Escherichia coli BL21 (DE3) cells [Golabek 2008]; expressed in HEK-293 cells [Pal 2009]; expressed in CHO cells [Guhaniyogi 2009, Walus 2010]
Purification in Homo sapiens: recombinant enzyme [Oyama 2005]; Sepharose 4 FF column chromatography and Blue Sepharose column chromatography [Chang 2008]; Ni2+ affinity resin chromatography and heparin agarose affinity chromatography [Golabek 2008]; HisTrap HP column chromatography [Pal 2009]; butyl-Sepharose 4 column chromatography, Mono Q12 column chromatography, and Superdex 75 gel filtration [Guhaniyogi 2009]
Application in Homo sapiens: diagnostics (saliva is a reliable and non-invasive source for the diagnosis of infantile (CLN1) and late infantile (CLN2) neuronal ceroid lipofuscinoses) [Kohan 2005]; medicine ([Ala-Ala-Phe]2-rhodamine 110 and [Arg-Nle-Nle]2-rhodamine 110 are specific substrate for determining TPP-I activity and intracellular localization in living cells. These substrates can be a valuable tool for studying the neuronal pathology underlying classical late-infantile neuronal ceroid lipofuscinosis) [Steinfeld 2006]; medicine (mutations in tripeptidyl-peptidase I underlie the classic late-infantile form of neuronal ceroid lipofuscinoses (CLN2), the most common neurodegenerative disorders of childhood) [Golabek 2006]; analysis (development of fluorescence resonance energy transfer peptides using tryptophan as the fluorophore to study TPP-I hydrolytic properties. Assay can be applied to spleen and kidney homogenate) [Kondo 2016]
Names used in Homo sapiens: TPP-I [Kohan 2005, Steinfeld 2004, Steinfeld 2006, Sondhi 2007, Kondo 2016]; tripeptidyl peptidase-I [Kohan 2005, Kyttaelae 2006]; tripeptidyl-peptidase I [Walus 2005]; CLN2 [Oyama 2005, Kondo 2016]; CLN2 protein [Golabek 2005]; TPP I [Golabek 2005, Tian 2006, Golabek 2006, Golabek 2008]; TPP I (prefers Leu, Phe and Nle at the P1 position, whereas Asn, His, Lys, Arg, Ser, Val, Ile, Thr, Gly and Pro are highly unfavored in this position, showing less than 1% of the activity of the best substrates) [Kyttaelae 2006]; TPPI [Schroeder 2007]; tripeptidyl peptidase I [Schroeder 2007, Sondhi 2007, Golabek 2008]; Tpp1 [Bessa 2008, Cabrera-Salazar 2007, Chang 2008, Pal 2009, Walus 2010, Sole-Domenech 2018]; tripeptidyl-peptidase 1 [Bessa 2008, Guhaniyogi 2009]; tripeptidyl peptidase 1 [Cabrera-Salazar 2007, Chang 2008, Walus 2010, Sole-Domenech 2018]; Tpp1 (TPP1 is a serine protease that possesses two catalytic functions, a primary tripeptidyl exopeptidase activity with a pH optimum of about 5.0 that catalyzes the sequential release of tripeptides from the unsubstituted N termini of substrates and a much weaker endoproteolytic activity with a pH optimum of about 3.0) [Guhaniyogi 2009]; ceroid lipofuscinosis 2 protease [Kondo 2016]; N-terminal tripeptidyl exopeptidase [Sole-Domenech 2018]

Protein in Rattus norvegicus: studied in [Du 2001, Vines 1998, Dikov 2004, Du 2006, Ivanov 2009, Atanasova 2015]; Tpp1 (Q9EQV6) (Tpp1 (Q9EQV6): isoform TPP1) [Petrova 2016]; Tpp1 (Q9EQV6) [Kondo 2016]
Reaction and mechanism in Rattus norvegicus: Release of an N-terminal tripeptide from a polypeptide, but also has endopeptidase activity (the S4 subsite of TPP-I is occluded and there is an electrostatic interaction of the positively charged substrate N-terminus amino group and a negative locus in the region of the enzyme active site) [Kondo 2016]
Natural substrates and products in Rattus norvegicus: an inherited deficiency of tripeptidyl peptidase I activity causes a fatal lysosomal storage disorder, classic late infantile neuronal ceroid lipofuscinosis, CLN2 [Du 2001]
Substrates and products in Rattus norvegicus: (pGlu)LYENKPRRRPYIL + H2O -> (pGlu)L + YENKPRRRPYIL (i.e. neurotensin, 15.0% degradation after 16 h) [Du 2001]; Ala-Ala-Phe-7-amido-4-methylcoumarin + H2O -> Ala-Ala-Phe + 7-amino-4-methylcoumarin (33.8% degradation within 60 min) [Du 2001]; DRVYIHPF + H2O -> DRV + YIHPF (i.e. angiotensin II, 18.2% degradation after 16 h) [Du 2001]; DRVYIHPFHL + H2O -> DRV + YIHPFHL (i.e. angiotensin I, 11.3% degradation after 16 h) [Du 2001]; GKPIPFFRLK + H2O -> GKPIP + FFRLK (endo-type substrate, 24.5% degradation after 16 h) [Du 2001]; GNLWATGHFM-NH2 + H2O -> GNL + WATGHFM-NH2 (i.e. neuromedin B, complete degradation after 16 h) [Du 2001]; substrates not cleaved after 24 h of digestion: dynorphin, beta-casomorphin-7, Leu-enkephalin, Met-enkephalin, neurokinin-A, LVV-hemorphin, bradykinin [Du 2001]; RVYIHPF + H2O -> RVY + IHPF (i.e. angiotensin III, 95.0% degradation after 15 min) [Du 2001]; YGGFLRKYP + H2O -> YGG + FLRKYP (i.e. beta-neo-endorphin, 28% degradation after 16 h) [Du 2001]; Ala-Ala-Ala-4-nitroanilide + H2O -> Ala-Ala-Ala + 4-nitroaniline [Vines 1998]; Ala-Ala-Phe-4-nitroanilide + H2O -> Ala-Ala-Phe + 4-nitroaniline [Vines 1998]; Ala-Ala-Phe-7-amido-4-methylcoumarin + H2O -> Ala-Ala-Phe + 7-amino-4-methylcoumarin [Vines 1998, Du 2006, Kondo 2016]; DRVYIHPF + H2O -> DRV + YIHPF [Vines 1998]; glucagon + H2O -> ? (product: all nine tripeptides and the C-terminal pentapeptide are identified) [Vines 1998]; Gly-Pro-Leu 2-naphthylamide + H2O -> Gly-Pro-Leu + 2-naphthylamine (25% of the activity with Gly-Pro-Met 2-naphthylamide, Ala-Ala-Phe-4-nitroanilide or Ala-Ala-Phe-7-amido-4-methylcoumarin) [Vines 1998]; Gly-Pro-Met 2-naphthylamide + H2O -> Gly-Pro-Met + 2-naphthylamine [Vines 1998]; the enzymne cleaves tripeptides from synthetic substrates provided that the N-terminus is unsubstituted and the amino acid in the P1 position is not charged. The enzyme also cleaves small peptides, angiotensin II and glucagon, releasing tripeptides but does not appear to demonstrate any preference for amino acids on either side of the cleavage site. Substrates with a charged amino acid in the P1 position appear to be resistant to hydrolysis [Vines 1998]; Gly-L-Pro-L-Met-2-anthraquinonyl hydrazide + H2O -> Gly-L-Pro-L-Met + 2-anthraquinonyl hydrazine [Dikov 2004, Atanasova 2015]; angiotensin II + H2O -> ? + Asp-Arg-Val [Du 2006]; Gly-Lys-Pro-Ile-Pro-Phe-Phe-Arg-Leu-Lys + H2O -> Gly-Lys-Pro-Ile-Pro-Phe + Phe-Arg-Leu-Lys [Du 2006]; Gly-L-Pro-L-Met-4-hydrazino-N-hexyl-1,8-naphthalimide + H2O -> ? [Ivanov 2009]
Substrates and products in Rattus norvegicus: L-Ala-L-Ala-L-Phe-4-hydrazino-N-hexyl-1,8-naphthalimide + H2O -> ? [Ivanov 2009]; Gly-L-Pro-L-Met-L-anthraquinonyl hydrazide + H2O -> ? [Petrova 2016]; L-Asp-L-Ala-L-Phe-4-nitroanilide + H2O -> L-Asp-L-Ala-L-Phe + 4-nitroaniline [Petrova 2016]; KWFFIQ-EDDnp + H2O -> KWF + FIQ-EDDnp (rat spleen and kidney homogenates cleave only at F-F bond) [Kondo 2016]; development of fluorescence resonance energy transfer (FRET) peptides using tryptophan as the fluorophore to study TPP-I hydrolytic properties. Solvent kinetic isotope effects show the importance of the free N-terminus amino group of the substrates, whose absence results in a more complex solvent-dependent enzyme-substrate interaction and catalytic process. To investigate the exopeptidase activity of TPP-I, the randomized sequence MCA-GXXFXXQ-EDDnp is assayed and the products of hydrolysis analyzed by Edman degradation. TTP-I retains its N-terminus tripeptidase character even in randomized sequences and the preferences at the prime sites are similar to those reported for tripeptidyl amino peptidase [Kondo 2016]; RWFFIQ-EDDnp + H2O -> RWF + FIQ-EDDnp (best substrate, rat spleen and kidney homogenates cleave only at F-F bond) [Kondo 2016]; RWFVIQ-EDDnp + H2O -> RWF + VIQ-EDDnp (rat spleen and kidney homogenates cleave only at F-V bond) [Kondo 2016]
Activators (+) in Rattus norvegicus: KCl (activates TPP-I at up to 1 M) [Kondo 2016]; tripeptidylamino peptidase activity is enhanced by the presence of amino acids in the prime side [Kondo 2016]
Inhibitors (-) in Rattus norvegicus: Ala-Ala-Phe-CH2Cl (IC50: 0.06 mM) [Du 2001]; diisopropylfluorophosphate (IC50: 1.15 mM) [Du 2001]; Diprotin A (0.1 mM, 50% inhibition) [Du 2001]; Hg2+ (1 mM, complete inhibition, IC50: 0.67 mM) [Du 2001]; p-chloromercuribenzene sulfonic acid (IC50: 0.27 mM) [Du 2001]; pepstatin (0.1 mM, 15% inhibition) [Du 2001]; Ala-Ala-Ala-CH2Cl (competitive) [Vines 1998]; Ala-Ala-Phe-CH2Cl (0.001 mM, complete inhibition, competitive) [Vines 1998]; Ala-Ala-Tyr(benzoyl)-CH2Cl (competitive) [Vines 1998]; Ala-Ala-Tyr-CH2Cl (competitive) [Vines 1998]; Ala-Phe-Ala-CH2Cl (competitive) [Vines 1998]; bestatin (0.01 mM, 11% inhibition) [Vines 1998]; diethyl dicarbonate (61% inhibition with 1 mM, 91% inhibition with 10 mM) [Vines 1998]; E-64 (0.01 mM, 22% inhibition) [Vines 1998]; leupeptin (0.001 mg/ml, 17% inhibition) [Vines 1998]; pepstatin A (0.1 mg/ml, 26% inhibition) [Vines 1998]; Phe-Ala-Ala-CH2Cl (competitive) [Vines 1998]; Phe-CH2Cl (0.1 mM, 21% inhibition) [Vines 1998]; L-Ala-L-Ala-L-Phe-chloromethyl ketone (TPP I specific inhibitor) [Ivanov 2009]; L-alanyl-L-alanyl-L-phenylalanyl-chloromethylketone [Atanasova 2015]; L-alanyl-L-alanyl-L-phenylalanyl-chloromethyl ketone (AAF-CMK) [Petrova 2016]; Ca2+ [Kondo 2016]; the enzyme is not inhibited by pepstatin, E-64, EDTA or PMSF. The enzyme shows resistance to hydrolysis by cathepsin D [Kondo 2016]; NaCl [Kondo 2016]
Ki in Rattus norvegicus: 0.000063 mM for Ala-Ala-Phe-CH2Cl (pH 4.0, 37°C) [Vines 1998]; 0.00072 mM for Ala-Ala-Tyr-CH2Cl (pH 4.0, 37°C) [Vines 1998]; 0.00081 mM for Ala-Ala-Tyr(benzoyl)-CH2Cl (pH 4.0, 37°C) [Vines 1998]; 0.0013 mM for Phe-Ala-Ala-CH2Cl (pH 4.0, 37°C) [Vines 1998]; 0.0069 mM for Ala-Ala-Ala-CH2Cl (pH 4.0, 37°C) [Vines 1998]; 0.0079 mM for Ala-Phe-Ala-CH2Cl (pH 4.0, 37°C) [Vines 1998]
IC50 in Rattus norvegicus: 0.06 mM for Ala-Ala-Phe-CH2Cl (IC50: 0.06 mM) [Du 2001]; 0.27 mM for p-chloromercuribenzene sulfonic acid (IC50: 0.27 mM) [Du 2001]; 0.67 mM for Hg2+ (1 mM, complete inhibition, IC50: 0.67 mM) [Du 2001]; 1.15 mM for diisopropylfluorophosphate (IC50: 1.15 mM) [Du 2001]
KM in Rattus norvegicus: 0.68 mM for Ala-Ala-Phe-7-amido-4-methylcoumarin (pH 4.0) [Du 2001]; 0.73 mM for Ala-Ala-Phe-7-amido-4-methylcoumarin (pH 4.0) [Vines 1998]
kcat in Rattus norvegicus: 33.1 s-1 for Ala-Ala-Phe-7-amido-4-methylcoumarin (pH 4.0) [Du 2001]
Specific activity in Rattus norvegicus: 1.583 µmol/min/mg [Du 2001]; 12.6 µmol/min/mg [Vines 1998]
Function in Rattus norvegicus: physiological function (in sodium nitrite-induced acute hypoxic shocked rat brain, morphological changes in cerebral cortex, cerebellum, medulla oblongata, thalamus,mesencephalon and pons are assessed using silver-copper impregnation for neurodegeneration. TPPI activity on these brains leads to less vulnerable to oxidative stress, the studied brain areas show different histopathological changes, such as neuronal loss and tissue vacuolization, dilatation of the smallest capillaries and impairment of neuronal processes. TPPI activity is strictly regulated following the hypoxic stress. The involvement of the enzyme in rat brain response to hypoxic stress causes a temporary enzyme deficiency in all types of neurons) [Petrova 2016]; physiological function (upon hypoxic shock, the studied brain areas show different histopathological changes, such as neuronal loss and tissue vacuolization, dilatation of the smallest capillaries and impairment of neuronal processes. TPPI activity is strictly regulated following the hypoxic stress. TPPI activity increases 12-24 h post-treatment, then decreases followed by a slow process of recovery. There is a temporary enzyme deficiency in all types of neurons) [Petrova 2016]; tripeptidyl peptidase I (TPP-I), also named ceroid lipofuscinosis 2 protease (CLN2p), is a serine carboxyllysosomal protease involved in neurodegenerative diseases, and has both tripeptidyl amino- and endo-peptidase activities under different pH conditions. The enzyme shows resistance to hydrolysis by cathepsin D [Kondo 2016]
Localisation in Rattus norvegicus: lysosome [Du 2001, Dikov 2004]; lysosome (a serine carboxyl lysosomal protease) [Kondo 2016]
Source tissue in Rattus norvegicus: adrenal gland [Du 2001]; bronchus [Du 2001]; cerebellum (activity in neuroglia cells, no activity in small granule cells, Purkinje cells, remified dendrites and myelinated fibers) [Du 2001]; cerebrum [Du 2001]; epididymis [Du 2001, Dikov 2004, Ivanov 2009]; esophagus [Du 2001]; heart [Du 2001]; kidney (activity in proximal tubules, distal tubules, collecting tubules and transitional cells, no activity in glomerulus and Bowmans capsule) [Du 2001]; large intestine [Du 2001]; liver [Du 2001, Dikov 2004]; lung [Du 2001, Dikov 2004, Ivanov 2009]; ovary (activity in corpus luteum and corpus albicus, no activity in follicles) [Du 2001]; pancreas (activity in ducts, no activity in acinar cells and islets of Langerhans) [Du 2001]; prostate [Du 2001]; salivary gland (activity in excretory duct and stereocilia, no activity in glandular acinus and intercalated portion) [Du 2001]; seminal vesicle [Du 2001]; small intestine [Du 2001]; spleen (activity in red pulp, no activity in white pulp) [Du 2001]; stomach [Du 2001]; testis (activity in spermatogonia, spermatozoa, Sertoli cells and Leygig cells, no activity in basement cells) [Du 2001]; thymus [Du 2001]; trachea [Du 2001]; uterus [Du 2001]; spleen [Vines 1998, Kondo 2016]; colon [Dikov 2004]; ductus deferens [Dikov 2004]; fibroblast [Dikov 2004]; lymph node [Dikov 2004]; macrophage [Dikov 2004, Ivanov 2009]; reticulocyte [Dikov 2004]; spleen (heterogenous distribution of TPP I positive macrophages, leukocytes and reticular fibroblasts in the red and white pulp) [Dikov 2004]; kidney [Du 2006, Kondo 2016]; bronchial epithelium [Ivanov 2009]; medulla oblongata [Ivanov 2009, Petrova 2016]; renal cortex [Ivanov 2009]; carotid body (enzyme histochemistry show high activity of TPP I in carotid body glomeruli. The glomus cells contain many TPP I-positive granules, while the glial-like sustentacular cells display a slightly fainter reaction) [Atanasova 2015]; brain [Petrova 2016]; cerebellar cortex [Petrova 2016]; cerebellar Purkinje cell [Petrova 2016]; cerebral cortex [Petrova 2016]; midbrain [Petrova 2016]; morphological changes in the studied brain parts at different time periods following a single i.p. injection of sodium nitrite and altered TPPI activity in the brain, immunohistochemic analysis of the enzyme in brain regions and different neurons, overview [Petrova 2016]; neuron [Petrova 2016]; pons [Petrova 2016]; thalamus [Petrova 2016]
Subunits in Rattus norvegicus: x * 46000, SDS-PAGE in presence of 2-mercaptoethanol [Du 2001]; monomer (1 * 47000, SDS-PAGE) [Vines 1998]
Molecular weight in Rattus norvegicus: 46000 Da (x * 46000, SDS-PAGE in presence of 2-mercaptoethanol) [Du 2001]; 280000 Da (non-denaturing PAGE) [Du 2001]; 290000 Da (gel filtration) [Du 2001]; 47000 Da (1 * 47000, SDS-PAGE) [Vines 1998]; 64000 Da (gel filtration) [Vines 1998]
pH optimum in Rattus norvegicus: 3.5-4.5 [Du 2001]; 4 (hydrolysis of Ala-Ala-Phe-7-amido-4-methylcoumarin) [Vines 1998]; the optimum pH of TPP 1 is dependent on the substrate used [Du 2006]; 4.5 (assay at) [Petrova 2016]; 3.5-4 (with substrate RWFVIQ-EDDnp) [Kondo 2016]; 5 (with substrate RWFFIQ-EDDnp) [Kondo 2016]; 5.5 (with substrate and KWFFIQ-EDDnp) [Kondo 2016]
pH range in Rattus norvegicus: 3.5-5 (pH 3.5: about 25% of maximal activity, pH 5.0: about 45% of maximal activity, hydrolysis of Ala-Ala-Phe-7-amido-4-methylcoumarin) [Vines 1998]
Temperature optimum in Rattus norvegicus: 37 °C (hydrolysis of Ala-Ala-Phe-7-amido-4-methylcoumarin) [Du 2001]; 37 °C (assay at) [Atanasova 2015, Petrova 2016]
pH stability in Rattus norvegicus: 3.5-4.5 (stable) [Du 2001]; 5-6 (48 h, stable) [Vines 1998]; 7 (48 h, unstable above) [Vines 1998]; 3-6 (at pH 3.0 the activity of TPP I is less than 75% of its maximal activity at pH 4.5, most stable at pH 3-4, no activity at pH above 6.0) [Du 2006]
Stability in Rattus norvegicus: resistant against freezing and thawing [Du 2001]; the enzyme shows resistance to hydrolysis by cathepsin D [Kondo 2016]
Storage in Rattus norvegicus: 4°C, pH 4.0, 50 mM sodium acetate buffer, stable for 10-14 days [Du 2001]
Application in Rattus norvegicus: molecular biology (fluorescent method for the histochemical detection of tripeptidyl peptidase I using glycyl-L-prolyl-L-Met-2-anthraquinonyl hydrazide as substrate) [Dikov 2004]
Names used in Rattus norvegicus: TPP I [Dikov 2004, Du 2006, Ivanov 2009, Atanasova 2015]; tripeptidyl peptidase I (shows tripeptidyl peptidase activity and pepstatin insensitive carboxyl endopeptidase activity) [Du 2006]; tripeptidyl peptidase I [Ivanov 2009, Petrova 2016, Kondo 2016]; tripeptidyl aminopeptidase I [Atanasova 2015]; Tpp1 [Petrova 2016, Kondo 2016]; TPPI [Petrova 2016]; ceroid lipofuscinosis 2 protease [Kondo 2016]; CLN2 [Kondo 2016]; CLN2p [Kondo 2016]; TTP-I [Kondo 2016]

Protein in Aspergillus fumigatus: sed3 (Q70GH4), fuSED4 (Q70J58), sed2 (Q70J59) (sed3 (Q70GH4): FuSed3 protease precursor; fuSED4 (Q70J58): FuSed4 protease precursor; sed2 (Q70J59): FuSed2 protease precursor) [Reichard 2006]
Substrates and products in Aspergillus fumigatus: Ala-Ala-Phe-4-nitroanilide + H2O -> Ala-Ala-Phe + 4-nitroaniline (SedB) [Reichard 2006]; Ala-Ala-Phe-4-nitroanilide + H2O -> Ala-Ala-Phe + 4-nitroaniline (SedC) [Reichard 2006]; Ala-Ala-Phe-4-nitroanilide + H2O -> Ala-Ala-Phe + 4-nitroaniline (SedD) [Reichard 2006]; Ala-Pro-Gly-Asp-Arg-Ile-Tyr-Val-His-Pro-Phe + H2O -> Ala-Pro-Gly + Asp-Arg-Ile + Tyr-Val-His-Pro-Phe (SedB) [Reichard 2006]; Phe-Pro-Ala-4-nitroanilide + H2O -> Phe-Pro-Ala + 4-nitroaniline (SedB) [Reichard 2006]; Phe-Pro-Ala-4-nitroanilide + H2O -> Phe-Pro-Ala + 4-nitroaniline (SedC) [Reichard 2006]; Phe-Pro-Ala-4-nitroanilide + H2O -> Phe-Pro-Ala + 4-nitroaniline (SedD) [Reichard 2006]
KM in Aspergillus fumigatus: 0.0625 mM for Phe-Pro-Ala-4-nitroanilide (pH 6.0, 20°C, SedB) [Reichard 2006]
kcat in Aspergillus fumigatus: 35 s-1 for Phe-Pro-Ala-4-nitroanilide (pH 6.0, 20°C, SedB) [Reichard 2006]
Post-translational modification in Aspergillus fumigatus: proteolytic modification (the preproprotein SedB is composed of 602 amino acids, the signal peptide contains 24 amino acids) [Reichard 2006]; proteolytic modification (the preproprotein SedC is composed of 596 amino acids, the signal peptide contains 24 amino acids) [Reichard 2006]; proteolytic modification (the preproprotein SedD is composed of 568 amino acids, the signal peptide contains 20 amino acids) [Reichard 2006]
Subunits in Aspergillus fumigatus: x * 40600, SedD, calculated from sequence [Reichard 2006]; x * 43000, SedB, calculated from sequence [Reichard 2006]
Molecular weight in Aspergillus fumigatus: 40600 Da (x * 40600, SedD, calculated from sequence) [Reichard 2006]; 43000 Da (x * 43000, SedB, calculated from sequence) [Reichard 2006]
pH optimum in Aspergillus fumigatus: 5 (SedD) [Reichard 2006]; 6 (SedB) [Reichard 2006]; 6 (SedC) [Reichard 2006]
pH range in Aspergillus fumigatus: 1.5-6 (active between pH 3 and pH 7, SedD) [Reichard 2006]; 3-7 (active between pH 3 and pH 7, SedB) [Reichard 2006]; 3-7 (active between pH 3 and pH 7, SedC) [Reichard 2006]
pI in Aspergillus fumigatus: 5.12 (calculated from sequence, mature domain, SedD) [Reichard 2006]; 5.17 (calculated from sequence, mature domain, SedB) [Reichard 2006]
Cloning in Aspergillus fumigatus: expression of SedB in Pichia pastoris [Reichard 2006]; expression of SedC in Pichia pastoris [Reichard 2006]; expression of SedD in Pichia pastoris [Reichard 2006]
Purification in Aspergillus fumigatus: recombinant SedB [Reichard 2006]; recombinant SedD [Reichard 2006]
Names used in Aspergillus fumigatus: SedB [Reichard 2006]; SedC [Reichard 2006]; sedolisin B [Reichard 2006]; sedolisin C [Reichard 2006]; sedolisin D [Reichard 2006]

Protein in Dictyostelium discoideum: studied in [Krimper 1999]
Substrates and products in Dictyostelium discoideum: Ala-Ala-Ala-4-nitroanilide + H2O -> Ala-Ala-Ala + 4-nitroaniline [Krimper 1999]; Ala-Ala-Phe-4-nitroanilide + H2O -> Ala-Ala-Phe + 4-nitroaniline [Krimper 1999]; Ala-Ala-Pro-4-nitroanilide + H2O -> Ala-Ala-Pro + 4-nitroaniline [Krimper 1999]; Ala-Phe-Pro-4-nitroanilide + H2O -> Ala-Phe-Pro + 4-nitroaniline [Krimper 1999]; no significant aminopeptidase activity [Krimper 1999]
Inhibitors (-) in Dictyostelium discoideum: 2-mercaptoethanol (0.6 mM, complete inactivation) [Krimper 1999]; angiotensin II (0.3 mM, 22% inhibition) [Krimper 1999]; angiotensin III (0.3 mM, 18% inhibition) [Krimper 1999]; Aprotinin (0.08 mM, 60% loss of activity) [Krimper 1999]; dithiothreitol (0.6 mM, complete inactivation) [Krimper 1999]; EDTA (moderate) [Krimper 1999]; glutathione (0.6 mM, 93% loss of activity) [Krimper 1999]; Gly-Ala-Ala (0.3 mM, 36% inhibition) [Krimper 1999]; Gly-His-Lys (0.3 mM, 49% inhibition) [Krimper 1999]; Leu-Ala-Pro (0.3 mM, 55% inhibition) [Krimper 1999]; Lys-Ala-Ala (0.3 mM, 34% inhibition) [Krimper 1999]
KM in Dictyostelium discoideum: 0.0268 mM for Ala-Ala-Phe-4-nitroanilide (pH 4.5) [Krimper 1999]; 0.437 mM for Ala-Phe-Pro-p-nitroanilide (pH 4.5) [Krimper 1999]; 0.888 mM for Ala-Ala-Pro-4-nitroanilide (pH 4.5) [Krimper 1999]
kcat in Dictyostelium discoideum: 140000 s-1 for Ala-Phe-Pro-p-nitroanilide (pH 4.5) [Krimper 1999]; 210000 s-1 for Ala-Ala-Pro-4-nitroanilide (pH 4.5) [Krimper 1999]; 550000 s-1 for Ala-Ala-Phe-4-nitroanilide (pH 4.5) [Krimper 1999]
Specific activity in Dictyostelium discoideum: 171 µmol/min/mg [Krimper 1999]
Subunits in Dictyostelium discoideum: dimer (2 * 107000, SDS-PAGE) [Krimper 1999]
Molecular weight in Dictyostelium discoideum: 107000 Da (2 * 107000, SDS-PAGE) [Krimper 1999]; 217000 Da (gel filtration) [Krimper 1999]
pH optimum in Dictyostelium discoideum: 4.5 (and a second optimum at pH 5.9) [Krimper 1999]; 5.9 (and a second optimum at pH 4.5, at pH 5.9 70% of the activity at pH 4.5) [Krimper 1999]

Protein in Mus musculus: studied in [Guo 2007, Sleat 2008, Kim 2008, Tye 2009, Ivanov 2009, Xu 2010, Kim 2009]; Tpp1 (O89023) [Nemtsova 2018]
Natural substrates and products in Mus musculus: dipeptidyl-peptidase I cannot functionally compensate for the loss of tripeptidyl-peptidase I [Kim 2008]
Substrates and products in Mus musculus: Ala-Ala-Phe-7-amido-4-methylcoumarin + H2O -> Ala-Ala-Phe + 7-amino-4-methylcoumarin [Sleat 2008, Nemtsova 2018]; Arg-Ala-Phe-7-amido-4-methylcoumarin + H2O -> Arg-Ala-Phe + 7-amino-4-methylcoumarin [Sleat 2008]; L-Ala-L-Ala-L-Phe-7-amido-4-methylcoumarin + H2O -> L-Ala-L-Ala-L-Phe + 7-amino-4-methylcoumarin [Kim 2008]; Gly-L-Pro-L-Met-4-hydrazino-N-hexyl-1,8-naphthalimide + H2O -> ? [Ivanov 2009]; L-Ala-L-Ala-L-Phe-4-hydrazino-N-hexyl-1,8-naphthalimide + H2O -> ? [Ivanov 2009]
Inhibitors (-) in Mus musculus: L-Ala-L-Ala-L-Phe-chloromethyl ketone (TPP I specific inhibitor) [Ivanov 2009]
Function in Mus musculus: malfunction (TPP1 knockout mice which serve as a mouse model for classical late-infantile neuronal ceroid lipofuscinosis (LINCL) are analysed in terms of storage material present in the brain of the mouse model. It is shown that a number of protein constituents including glial fibrillary acidic protein are elevated) [Xu 2010]; malfunction (TPP1 knockout mice providing a mouse model for late-infantile neuronal ceroid lipofuscinosis (LINCL) generated that either lack the pro-apoptotic p53 or have increased levels of anti-apoptotic Bcl-2. Neither modification affects the shortened life-span of the LINCL mouse. These findings suggest that targeting pathways of cell death involving p53 or Bcl-2 do not represent useful directions for developing effective treatment) [Kim 2009]; malfunction (late-infantile neuronal ceroid lipofuscinosis is a fatal neurodegenerative disease of children caused by mutations resulting in loss of activity of the lysosomal protease, tripeptidyl peptidase 1 (TPP1), gene therapy studies on the LINCL mouse using Tpp1-targeted mouse models for LINCL that accurately recapitulate the human disease with locomotor deficits and a reduced lifespan. Tpp1-/- mice show signs of disease progression but death typically occurs suddenly (possibly from disease-related seizures) when feeding and grooming behaviors remained normal and before they become moribund. No gender-specific effects in life-span or other phenotypes of the LINCL mouse model are observed) [Nemtsova 2018]
Localisation in Mus musculus: lysosome [Sleat 2008, Kim 2008, Tye 2009, Xu 2010, Nemtsova 2018]
Source tissue in Mus musculus: brain [Sleat 2008]; liver [Sleat 2008]; brain (TPPI is expressed ubiquitously throughout the body but disease appears restricted to the brain) [Kim 2008]; heart [Kim 2008]; kidney (highest activity in kidney) [Kim 2008]; tooth enamel [Tye 2009]; fallopian tube [Ivanov 2009]
Variants in Mus musculus: knockout mice containing the LSL-TPP1 transgene in the ROSA26 locus are referred to as TgLSL-TPP1, 5'-integration of TgLSL-TPP1 into the ROSA26 locus. A cloned PCR-amplified region of ROSA26 corresponds to nucleotides 113076032 to 113077227 of Mus musculus strain C57BL/6J chromosome 6 (GRCm38.p4). Method development for creation of mice expressing cre/ERT2 transgenes, transgenic mouse with inducible TPP1 to benchmark treatment approaches, evaluation of treatment at different stages of disease. A construct containing a loxP-flanked stop cassette inserted between the chicken-actin promoter and a sequence encoding murine TPP1 (TgLSL-TPP1) is integrated into the ROSA26 locus in mice by homologous recombination. Tested in both transfected CHO cells and in transgenic mice, the TgLSL-TPP1 does not express TPP1 until cre-mediated removal of the LSL cassette, which results in supraphysiological levels of TPP1 activity. Two of the four cre/ERT2 driver transgenes have significant cre activity in the absence of tamoxifen, while cre-mediated recombination cannot be induced by tamoxifen by two others. The germline-recombined mouse transgenic that constitutively overexpresses TPP1 allow long-term evaluation of overexposure to the enzyme and in cell culture, the inducible transgene may be a useful tool in biomarker discovery projects [Nemtsova 2018]; R446H (the Tpp1f allele produces normal levels of properly spliced transcript, albeit with the Arg446His mutation) [Nemtsova 2018]
Names used in Mus musculus: Tpp1 [Guo 2007, Xu 2010, Kim 2009]; TPP I [Sleat 2008, Tye 2009, Ivanov 2009]; TPPI [Kim 2008]; tripeptidyl peptidase I [Kim 2008, Tye 2009, Ivanov 2009]; tripeptidyl peptidase 1 [Xu 2010, Kim 2009, Nemtsova 2018]

References:
[Krimper 1999] Krimper, R.P.; Jones, T.H. Purification and characterization of tripeptidyl peptidase I from Dictyostelium discoideum (1999), Biochem. Mol. Biol. Int., 47, 1079-1088.
[Du 2001] Du, P.G.; Kato, S.; Li, Y.H.; Maeda, T.; Yamane, T.; Yamamoto, S.; Fujiwara, M.; Yamamoto, Y.; Nishi, K.; Ohkubo, I. Rat tripeptidyl peptidase I: molecular cloning, functional expression, tissue localization and enzymatic characterization (2001), Biol. Chem., 382, 1715-1725.
[Golabek 2003] Golabek, A.A.; Kida, E.; Walus, M.; Wujek, P.; Mehta, P.; Wisniewski, K.E. Biosynthesis, glycosylation, and enzymatic processing in vivo of human tripeptidyl-peptidase I (2003), J. Biol. Chem., 278, 7135-7145.
[Lin 2001] Lin, L.; Sohar, I.; Lackland, H.; Lobel, P. The human CLN2 protein/tripeptidyl-peptidase I is a serine protease that autoactivates at acidic pH (2001), J. Biol. Chem., 276, 2249-2255.
[Vines 1998] Vines, D.; Warburton, M.J. Purification and characterisation of a tripeptidyl aminopeptidase I from rat spleen (1998), Biochim. Biophys. Acta, 1384, 233-242.
[Reichard 2006] Reichard, U.; Lechenne, B.; Asif, A.R.; Streit, F.; Grouzmann, E.; Jousson, O.; Monod, M. Sedolisins, a new class of secreted proteases from Aspergillus fumigatus with endoprotease or tripeptidyl-peptidase activity at acidic pHs (2006), Appl. Environ. Microbiol., 72, 1739-1748.
[Dikov 2004] Dikov, A.; Dimitrova, M.; Krieg, R.; Halbhuber, K. New fluorescent method for the histochemical detection of tripeptidyl peptidase I using glycyl-L-prolyl-L-Met-2-anthraquinonyl hydrazide as substrate (2004), Cell. Mol. Biol., 50, OL565-OL568.
[Kohan 2005] Kohan, R.; Noher de Halac, I.; Anzolini, V.T.; Cismondi, A.; Oller Ramirez, A.M.; Capra, A.P.; Dodelson de Kremer, R. Palmitoyl protein thioesterase 1 (PPT1) and tripeptidyl peptidase-I (TPP-I) are expressed in the human saliva. A reliable and non-invasive source for the diagnosis of infantile (CLN1) and late infantile (CLN2) neuronal ceroid lipofuscinoses (2005), Clin. Biochem., 38, 492-494.
[Walus 2005] Walus, M.; Kida, E.; Wisniewski, K.E.; Golabek, A.A. Ser475, Glu272, Asp276, Asp327, and Asp360 are involved in catalytic activity of human tripeptidyl-peptidase I (2005), FEBS Lett., 579, 1383-1388.
[Steinfeld 2004] Steinfeld, R.; Steinke, H.B.; Isbrandt, D.; Kohlschuetter, A.; Gaertner, J. Mutations in classical late infantile neuronal ceroid lipofuscinosis disrupt transport of tripeptidyl-peptidase I to lysosomes (2004), Hum. Mol. Genet., 13, 2483-2491.
[Oyama 2005] Oyama, H.; Fujisawa, T.; Suzuki, T.; Dunn, B.M.; Wlodawer, A.; Oda, K. Catalytic residues and substrate specificity of recombinant human tripeptidyl peptidase I (CLN2) (2005), J. Biochem., 138, 127-134.
[Golabek 2005] Golabek, A.A.; Walus, M.; Wisniewski, K.E.; Kida, E. Glycosaminoglycans modulate activation, activity, and stability of tripeptidyl-peptidase I in vitro and in vivo (2005), J. Biol. Chem., 280, 7550-7561.
[Tian 2006] Tian, Y.; Sohar, I.; Taylor, J.W.; Lobel, P. Determination of the substrate specificity of tripeptidyl-peptidase I using combinatorial peptide libraries and development of improved fluorogenic substrates (2006), J. Biol. Chem., 281, 6559-6572.
[Steinfeld 2006] Steinfeld, R.; Fuhrmann, J.C.; Gaertner, J. Detection of tripeptidyl peptidase I activity in living cells by fluorogenic substrates (2006), J. Histochem. Cytochem., 54, 991-996.
[Kyttaelae 2006] Kyttaelae, A.; Lahtinen, U.; Braulke, T.; Hofmann, S.L. Functional biology of the neuronal ceroid lipofuscinoses (NCL) proteins (2006), Biochim. Biophys. Acta, 1762, 920-933.
[Golabek 2006] Golabek, A.A.; Kida, E. Tripeptidyl-peptidase I in health and disease (2006), Biol. Chem., 387, 1091-1099.
[Du 2006] Du, P.; An, L.; Qiu, F.; Lu, G. Peptidase activities of tripeptidyl peptidase I (TPP I): exopeptidase and endopeptidase (2006), Chem. Res. Chin. Univ., 22, 65-67.
[Guo 2007] Guo, X.; Deng, Y.; Lin, Y.; Cosme-Blanco, W.; Chan, S.; He, H.; Yuan, G.; Brown, E.J.; Chang, S. Dysfunctional telomeres activate an ATM-ATR-dependent DNA damage response to suppress tumorigenesis (2007), EMBO J., 26, 4709-4719.
[Schroeder 2007] Schroeder, B.; Elsaesser, H.P.; Schmidt, B.; Hasilik, A. Characterisation of lipofuscin-like lysosomal inclusion bodies from human placenta (2007), FEBS Lett., 581, 102-108.
[Bessa 2008] Bessa, C.; Teixeira, C.A.; Dias, A.; Alves, M.; Rocha, S.; Lacerda, L.; Loureiro, L.; Guimaraes, A.; Ribeiro, M.G. CLN2/TPP1 deficiency: the novel mutation IVS7-10A>G causes intron retention and is associated with a mild disease phenotype (2008), Mol. Genet. Metab., 93, 66-73.
[Sleat 2008] Sleat, D.E.; El-Banna, M.; Sohar, I.; Kim, K.H.; Dobrenis, K.; Walkley, S.U.; Lobel, P. Residual levels of tripeptidyl-peptidase I activity dramatically ameliorate disease in late-infantile neuronal ceroid lipofuscinosis (2008), Mol. Genet. Metab., 94, 222-233.
[Cabrera-Salazar 2007] Cabrera-Salazar, M.A.; Roskelley, E.M.; Bu, J.; Hodges, B.L.; Yew, N.; Dodge, J.C.; Shihabuddin, L.S.; Sohar, I.; Sleat, D.E.; Scheule, R.K.; Davidson, B.L.; Cheng, S.H.; Lobel, P.; Passini, M.A. Timing of therapeutic intervention determines functional and survival outcomes in a mouse model of late infantile batten disease (2007), Mol. Ther., 15, 1782-1788.
[Sondhi 2007] Sondhi, D.; Hackett, N.R.; Peterson, D.A.; Stratton, J.; Baad, M.; Travis, K.M.; Wilson, J.M.; Crystal, R.G. Enhanced survival of the LINCL mouse following CLN2 gene transfer using the rh.10 rhesus macaque-derived adeno-associated virus vector (2007), Mol. Ther., 15, 481-491.
[Chang 2008] Chang, M.; Cooper, J.D.; Sleat, D.E.; Cheng, S.H.; Dodge, J.C.; Passini, M.A.; Lobel, P.; Davidson, B.L. Intraventricular enzyme replacement improves disease phenotypes in a mouse model of late infantile neuronal ceroid lipofuscinosis (2008), Mol. Ther., 16, 649-656.
[Kim 2008] Kim, K.H.; Pham, C.T.; Sleat, D.E.; Lobel, P. Dipeptidyl-peptidase I does not functionally compensate for the loss of tripeptidyl-peptidase I in the neurodegenerative disease late-infantile neuronal ceroid lipofuscinosis (2008), Biochem. J., 415, 225-232.
[Tye 2009] Tye, C.E.; Lorenz, R.L.; Bartlett, J.D. Lysosomal protease expression in mature enamel (2009), Cells Tissues Organs, 189, 111-114.
[Ivanov 2009] Ivanov, I.; Tasheva, D.; Todorova, R.; Dimitrova, M. Synthesis and use of 4-peptidylhydrazido-N-hexyl-1,8-naphthalimides as fluorogenic histochemical substrates for dipeptidyl peptidase IV and tripeptidyl peptidase I (2009), Eur. J. Med. Chem., 44, 384-392.
[Golabek 2008] Golabek, A.A.; Dolzhanskaya, N.; Walus, M.; Wisniewski, K.E.; Kida, E. Prosegment of tripeptidyl peptidase I is a potent, slow-binding inhibitor of its cognate enzyme (2008), J. Biol. Chem., 283, 16497-16504.
[Pal 2009] Pal, A.; Kraetzner, R.; Gruene, T.; Grapp, M.; Schreiber, K.; Gronborg, M.; Urlaub, H.; Becker, S.; Asif, A.R.; Gaertner, J.; Sheldrick, G.M.; Steinfeld, R. Structure of tripeptidyl-peptidase I provides insight into the molecular basis of late infantile neuronal ceroid lipofuscinosis (2009), J. Biol. Chem., 284, 3976-3984.
[Guhaniyogi 2009] Guhaniyogi, J.; Sohar, I.; Das, K.; Stock, A.M.; Lobel, P. Crystal structure and autoactivation pathway of the precursor form of human tripeptidyl-peptidase 1, the enzyme deficient in late infantile ceroid lipofuscinosis (2009), J. Biol. Chem., 284, 3985-3997.
[Xu 2010] Xu, S.; Sleat, D.E.; Jadot, M.; Lobel, P. Glial fibrillary acidic protein is elevated in the lysosomal storage disease classical late-infantile neuronal ceroid lipofuscinosis, but is not a component of the storage material (2010), Biochem. J., 428, 355-362.
[Walus 2010] Walus, M.; Kida, E.; Golabek, A.A. Functional consequences and rescue potential of pathogenic missense mutations in tripeptidyl peptidase I (2010), Hum. Mutat., 31, 710-721.
[Kim 2009] Kim, K.H.; Sleat, D.E.; Bernard, O.; Lobel, P. Genetic modulation of apoptotic pathways fails to alter disease course in tripeptidyl-peptidase 1 deficient mice (2009), Neurosci. Lett., 453, 27-30.
[Atanasova 2015] Atanasova, D.; Lazarov, N. Histochemical demonstration of tripeptidyl aminopeptidase I in the rat carotid body (2015), Acta Histochem., 117, 219-222.
[Petrova 2016] Petrova, E.B.; Dimitrova, M.B.; Ivanov, I.P.; Pavlova, V.G.; Dimitrova, S.G.; Kadiysky, D.S. Effect of acute hypoxic shock on the rat brain morphology and tripeptidyl peptidase I activity (2016), Acta Histochem., 118, 496-504 .
[Kondo 2016] Kondo, M.Y.; Gouvea, I.E.; Okamoto, D.N.; Santos, J.A.; Souccar, C.; Oda, K.; Juliano, L.; Juliano, M.A. Analysis of catalytic properties of tripeptidyl peptidase I (TTP-I), a serine carboxyl lysosomal protease, and its detection in tissue extracts using selective FRET peptide substrate (2016), Peptides, 76, 80-86 .
[Nemtsova 2018] Nemtsova, Y.; Wiseman, J.; El-Banna, M.; Lobel, P.; Sleat, D. Inducible transgenic expression of tripeptidyl peptidase 1 in a mouse model of late-infantile neuronal ceroid lipofuscinosis (2018), PLoS ONE, 13, e0192286 .
[Sole-Domenech 2018] Sole-Domenech, S.; Rojas, A.V.; Maisuradze, G.G.; Scheraga, H.A.; Lobel, P.; Maxfield, F.R. Lysosomal enzyme tripeptidyl peptidase 1 destabilizes fibrillar Abeta by multiple endoproteolytic cleavages within the beta-sheet domain (2018), Proc. Natl. Acad. Sci. USA, 115, 1493-1498 .